Linuron
KEGG compound C11007

Properties:
* Formula: C9H10Cl2N2O2
* Exact mass: 248.0119
* Mol weight: 249.09

Classification:
* Pesticides > Pesticides > Herbicides > Phenylurea herbicides

Cross-references:
* CAS: 330-55-2
* PubChem: 13190
* ChEBI: 6482
* J-GLOBAL: J3.277H
